Organism: Bacillus cereus (strain AH820)

Member: Pyridoxal 5'-phosphate synthase subunit PdxS, gene pdxS (BCAH820_0014), UniProt B7JJC6, EC 4.3.3.6
  aldehydo-D-ribose 5-phosphate + D-glyceraldehyde 3-phosphate + L-glutamine = pyridoxal 5'-phosphate + L-glutamate + phosphate + 3 H2O + H(+) [RHEA:31507]
  Function: Catalyzes the formation of pyridoxal 5'-phosphate from ribose 5-phosphate (RBP), glyceraldehyde 3-phosphate (G3P) and ammonia. The ammonia is provided by the PdxT subunit. Can also use ribulose 5-phosphate and dihydroxyacetone phosphate as substrates, resulting from enzyme-catalyzed isomerization of RBP and G3P, respectively.
  Evidence for the pathway: by sequence model
Member: Pyridoxal 5'-phosphate synthase subunit PdxT, gene pdxT (BCAH820_0015), UniProt B7JJC7, EC 4.3.3.6, 3.5.1.2
  aldehydo-D-ribose 5-phosphate + D-glyceraldehyde 3-phosphate + L-glutamine = pyridoxal 5'-phosphate + L-glutamate + phosphate + 3 H2O + H(+) [RHEA:31507]
  L-glutamine + H2O = L-glutamate + NH4(+) [RHEA:15889]
  Function: Catalyzes the hydrolysis of glutamine to glutamate and ammonia as part of the biosynthesis of pyridoxal 5'-phosphate. The resulting ammonia molecule is channeled to the active site of PdxS.
  Evidence for the pathway: by sequence model

Pathway: pyridoxal 5'-phosphate biosynthesis (cofactor biosynthesis) in Bacillus cereus (strain AH820).
